C1b-C8x:*-*:C1y+C6a-C8y+C8x; C1y-C8y:*-*:C1b+C1x+C1y-C8x+C1x+C8y; C1y-C8y:*-*:C1x+C1y+C6a-C1x+C8y+C8x; C6a-C8x:O6a+O6a+*-*+*+C8y:C1b-C8x; C6a-C8x:O6a+O6a+*-*+*+C8y:C1y-C8y
KEGG reaction class RC02509 (atom-type changes at the reaction centre, the different atoms and the matched atoms)

[Substrate-product pairs]
* 5,6,7,8-Tetrahydro-2-naphthoic acid / cis-2-Carboxycyclohexyl-acetic acid

[Reactions]
* 5,6,7,8-Tetrahydro-2-naphthoic acid <=> cis-2-Carboxycyclohexyl-acetic acid (R06900)

[Pathways]
* Naphthalene degradation (rn00626)
* Microbial metabolism in diverse environments (rn01120)
